Nitrogen metabolism

Organism: Plasmodium falciparum 3D7
Source: Malaria Parasite Metabolic Pathways (MPMP)

Roles in the map and the genes that fill them:
- Carbamoyl-phosphate synthase (EC 6.3.5.5): PF3D7_1308200 (carbamoyl phosphate synthetase)
- Ferredoxin-NADP+ reductase (EC 1.18.1.2): PF3D7_0720400 (ferrodoxin reductase-like protein)
- ferrodoxin reductase-like protein (EC 1.18.1.2): PF3D7_0720400
- Glutamate dehydrogenase (NAD) (EC 1.4.1.2): PF3D7_0802000 (glutamate dehydrogenase, putative)
- Glutamate dehydrogenase (NADP) (EC 1.4.1.4): PF3D7_1416500 (NADP-specific glutamate dehydrogenase); PF3D7_1430700 (NADP-specific glutamate dehydrogenase)
- Glutamate-ammonia ligase (EC 6.3.1.2): PF3D7_0922600 (glutamine synthetase, putative)
- Nitrate reductase (EC 1.7.1.1): PF3D7_0720400 (ferrodoxin reductase-like protein)
- Nitrate reductase (EC 1.6.2.2): PF3D7_1367500 (NADH-cytochrome b5 reductase, putative)
- Nitrate transporter: PF3D7_1434000 (CCR4-associated factor 16, putative)
- Nitrite transporter: PF3D7_0316600 (formate-nitrite transporter, FNT)

Category: Biochemistry > Amino acid metabolism
